Ligand: ulevostinag
Type: synthetic organic

Targets:
stimulator of interferon response cGAMP interactor 1 [Sting1] (agonist; pKd 10.7; mouse; PMID 35332774)
stimulator of interferon response cGAMP interactor 1 [STING1] (agonist; pKd 8.5; human; PMID 35332774)